Reaction: Ferricenium hexafluorophosphate (MNXM162427) + Furylpropionyl-CoA (MNXM167757) = Ferrocenium hexafluorophosphate (MNXM162428) + Furylacryloyl-CoA (MNXM167756)
Not balanced or not checked.

The same reaction in each source database:
- SABIO-RK: Furylpropionyl-CoA + Ferricenium hexafluorophosphate = Ferrocenium hexafluorophosphate + Furylacryloyl-CoA

Names: medium-chain acyl-CoA dehydrogenase
EC numbers: 1.3.8.7 (medium-chain acyl-CoA dehydrogenase)
Source identifiers: SABIO-RK 6742
MetaNetX MNXR132918
